iAPECO1_1312: Arginine and Proline Metabolism
Organism: Escherichia coli APEC O1
41 reactions and 39 genes.

1. Adenosylmethionine decarboxylase, EC 4.1.1.50
   S-Adenosyl-L-methionine + H+ -> S-Adenosylmethioninamine + CO2  (cytosol)
   Genes: APECO1_1865
   Rhea 15982, 15983; KEGG R00178; MetaNetX MNXR95455

2. Aminopropylcadaverine synthase, EC 2.5.1.16
   1,5-Diaminopentane + S-Adenosylmethioninamine -> 5-Methylthioadenosine + H+ + N-3-aminopropyl-1,5-diaminopentane  (cytosol)
   Genes: APECO1_RS00665
   Rhea 33387, 33389; KEGG R08359; MetaNetX MNXR95867

3. Methylthioadenosine nucleosidase, EC 3.2.2.9, 3.2.2.16
   5-Methylthioadenosine + H2O -> 5-Methylthio-D-ribose + Adenine  (cytosol)
   Genes: APECO1_RS00855
   Rhea 13620, 13619; KEGG R01401; MetaNetX MNXR101744

4. Spermidine synthase, EC 2.5.1.16
   S-Adenosylmethioninamine + Putrescine -> 5-Methylthioadenosine + H+ + Spermidine  (cytosol)
   Genes: APECO1_RS00665
   Rhea 12724, 12721; KEGG R01920; MetaNetX MNXR95860

5. Glutathionylspermidine synthetase, EC 6.3.1.8, 6.3.1.9
   ATP + Reduced glutathione + Spermidine -> ADP + Glutathionylspermidine + H+ + Phosphate  (cytosol)
   Genes: APECO1_RS17370
   Rhea 21272, 21273; KEGG R01917; MetaNetX MNXR100438

6. Glutathionylspermidine amidase, EC 3.5.1.-, 3.5.1.78
   Glutathionylspermidine + H2O -> Reduced glutathione + Spermidine  (cytosol)
   Genes: APECO1_RS17370
   Rhea 17175, 17173; KEGG R01918; MetaNetX MNXR100437

7. Spermidine acetyltransferase, EC 2.3.1.57
   Acetyl-CoA + Spermidine -> N1-Acetylspermidine + CoA + H+  (cytosol)
   Genes: APECO1_RS08510
   Rhea 28153, 28151; MetaNetX MNXR104491

8. Spermidine acetyltransferase (N8), EC 2.6.1.29, 2.3.1.57
   Acetyl-CoA + Spermidine -> CoA + H+ + N8-Acetylspermidine  (cytosol)
   Genes: APECO1_RS08510
   Rhea 28272, 28273; MetaNetX MNXR104492

9. Acetylornithine deacetylase, EC 3.5.1.16, 3.5.1.14
   N2-Acetyl-L-ornithine + H2O -> Acetate + Ornithine  (cytosol)
   Genes: APECO1_RS22575
   Rhea 15941, 15942; KEGG R00669; MetaNetX MNXR95377

10. Ornithine carbamoyltransferase, EC 2.1.3.3
   Carbamoyl phosphate + Ornithine <-> L-Citrulline + H+ + Phosphate  (cytosol)
   Genes: APECO1_RS24695
   Rhea 19514, 19516; KEGG R01398; MetaNetX MNXR102137

11. Argininosuccinate synthase, EC 6.3.4.5
   L-Aspartate + ATP + L-Citrulline -> AMP + N(omega)-(L-Arginino)succinate + H+ + Diphosphate  (cytosol)
   Genes: APECO1_RS18310
   Rhea 10933, 10935; KEGG R01954; MetaNetX MNXR138060

12. Argininosuccinate lyase, EC 4.3.2.1
   N(omega)-(L-Arginino)succinate <-> L-Arginine + Fumarate  (cytosol)
   Genes: APECO1_RS22590
   Rhea 24021, 24020; KEGG R01086; MetaNetX MNXR138059

13. Arginine decarboxylase, EC 4.1.1.19
   L-Arginine + H+ -> Agmatine + CO2  (cytosol)
   Genes: APECO1_RS23565
   Rhea 17641, 17642; KEGG R00566; MetaNetX MNXR95940

14. Agmatinase, EC 3.5.3.11
   Agmatine + H2O -> Putrescine + Urea  (cytosol)
   Genes: APECO1_RS16645
   Rhea 13929, 13931; KEGG R01157; MetaNetX MNXR95554

15. Putrescine Transaminase, EC 2.6.1.29, 2.6.1.82
   2-Oxoglutarate + Putrescine -> 4-Aminobutanal + L-Glutamate  (cytosol)
   Genes: APECO1_RS17875
   Rhea 23817, 23819; KEGG R01155; MetaNetX MNXR103337

16. Aminobutyraldehyde dehydrogenase, EC 1.2.1.19, 1.2.1.3, 1.2.1.-
   4-Aminobutanal + H2O + NAD+ -> 4-Aminobutanoate + 2 H+ + NADH  (cytosol)
   Genes: APECO1_RS08015
   Rhea 19108, 19105; KEGG R02549; MetaNetX MNXR95191

17. 4-aminobutyrate transaminase, EC 2.6.1.19
   4-Aminobutanoate + 2-Oxoglutarate -> L-Glutamate + Succinic semialdehyde  (cytosol)
   Genes: APECO1_RS15160
   Rhea 23353, 23352; KEGG R01648; MetaNetX MNXR95186

18. N-acetylglutamate synthase, EC 2.3.1.1
   Acetyl-CoA + L-Glutamate -> N-Acetyl-L-glutamate + CoA + H+  (cytosol)
   Genes: APECO1_RS16125
   Rhea 24295, 24292; KEGG R00259; MetaNetX MNXR95259

19. Acetylglutamate kinase, EC 2.7.2.8
   N-Acetyl-L-glutamate + ATP -> N-Acetyl-L-glutamyl 5-phosphate + ADP  (cytosol)
   Genes: APECO1_RS22585
   Rhea 14632, 14631; KEGG R02649; MetaNetX MNXR95256

20. N-acetyl-g-glutamyl-phosphate reductase, EC 1.2.1.38
   N-Acetyl-L-glutamate 5-semialdehyde + NADP+ + Phosphate <-> N-Acetyl-L-glutamyl 5-phosphate + H+ + NADPH  (cytosol)
   Genes: APECO1_RS22580
   Rhea 21590, 21591; KEGG R03443; MetaNetX MNXR95530

21. Acetylornithine transaminase, EC 2.6.1.11
   N2-Acetyl-L-ornithine + 2-Oxoglutarate <-> N-Acetyl-L-glutamate 5-semialdehyde + L-Glutamate  (cytosol)
   Genes: APECO1_RS09370 or APECO1_RS19280
   Rhea 18051, 18050; KEGG R02283; MetaNetX MNXR95388

22. N-acetylornithine deacetylase
   N-Acetyl-L-glutamate 5-semialdehyde + H2O -> Acetate + L-Glutamate 5-semialdehyde  (cytosol)
   Genes: APECO1_RS22575
   Rhea 30505, 30503; MetaNetX MNXR101860

23. L-glutamate 5-semialdehyde dehydratase (spontaneous)
   L-Glutamate 5-semialdehyde -> 1-Pyrroline-5-carboxylate + H2O + H+  (cytosol)
   Genes: none (spontaneous)
   Rhea 28237, 28234; KEGG R03314; MetaNetX MNXR99897

24. 1-pyrroline-5-carboxylate dehydrogenase, EC 1.5.1.12, 1.2.1.88
   1-Pyrroline-5-carboxylate + 2 H2O + NAD+ -> L-Glutamate + H+ + NADH  (cytosol)
   Genes: putA
   Rhea 16417, 16418; KEGG R00707; MetaNetX MNXR102301

25. Glutamate 5-kinase, EC 2.7.2.11
   ATP + L-Glutamate -> ADP + L-Glutamate 5-phosphate  (cytosol)
   Genes: APECO1_RS01375
   Rhea 14878, 14880; KEGG R00239; MetaNetX MNXR100277

26. Glutamate-5-semialdehyde dehydrogenase, EC 1.2.1.41
   L-Glutamate 5-phosphate + H+ + NADPH -> L-Glutamate 5-semialdehyde + NADP+ + Phosphate  (cytosol)
   Genes: APECO1_RS01380
   Rhea 19541, 19543; KEGG R03313; MetaNetX MNXR99896

27. 2-keto-4-methylthiobutyrate transamination, EC 2.6.1.57, 2.6.1.5
   2-keto-4-methylthiobutyrate + L-Glutamate -> 2-Oxoglutarate + L-Methionine  (cytosol)
   Genes: APECO1_RS23155
   Rhea 25799, 25797; KEGG R07396; MetaNetX MNXR95923

28. Succinylornithine transaminase, EC 2.6.1.81
   2-Oxoglutarate + N2-Succinyl-L-ornithine -> L-Glutamate + N2-Succinyl-L-glutamate 5-semialdehyde  (cytosol)
   Genes: APECO1_RS09370
   Rhea 16954, 16953; KEGG R04217; MetaNetX MNXR104477

29. Succinylglutamic semialdehyde dehydrogenase, EC 1.2.1.71
   H2O + NAD+ + N2-Succinyl-L-glutamate 5-semialdehyde -> 2 H+ + NADH + N2-Succinyl-L-glutamate  (cytosol)
   Genes: APECO1_RS09360
   Rhea 10813, 10812; KEGG R05049; MetaNetX MNXR104368

30. Succinylglutamate desuccinylase, EC 3.5.1.96
   H2O + N2-Succinyl-L-glutamate -> L-Glutamate + Succinate  (cytosol)
   Genes: APECO1_RS09350
   Rhea 15170, 15172; KEGG R00411; MetaNetX MNXR104362

31. Pyrroline-5-carboxylate reductase, EC 1.5.1.2
   1-Pyrroline-5-carboxylate + 2 H+ + NADPH -> NADP+ + L-Proline  (cytosol)
   Genes: APECO1_RS01965
   Rhea 14111, 14112; KEGG R01251; MetaNetX MNXR102302

32. Proline dehydrogenase, EC 1.5.-.-, 1.5.99.8
   FAD + L-Proline -> 1-Pyrroline-5-carboxylate + FADH2 + H+  (cytosol)
   Genes: putA
   Rhea 26124, 26127; KEGG R10507; MetaNetX MNXR103187

33. Gamma-hydroxybutyrate dehydrogenase (NADH), EC 1.1.1.61
   H+ + NADH + Succinic semialdehyde <-> Gamma-hydroxybutyrate + NAD+  (cytosol)
   Genes: APECO1_RS22135
   Rhea 23948, 23950; KEGG R01644; MetaNetX MNXR100140

34. Succinate-semialdehyde dehydrogenase (NADP), EC 1.2.1.79, 1.2.1.16
   H2O + NADP+ + Succinic semialdehyde -> 2 H+ + NADPH + Succinate  (cytosol)
   Genes: APECO1_RS15155 or APECO1_RS08370
   Rhea 13216, 13215; KEGG R00714; MetaNetX MNXR104541

35. Succinate-semialdehyde dehydrogenase (NAD), EC 1.2.1.16, 1.2.1.24
   H2O + NAD+ + Succinic semialdehyde -> 2 H+ + NADH + Succinate  (cytosol)
   Genes: APECO1_RS08370
   Rhea 13218, 13219; KEGG R00713; MetaNetX MNXR104540

36. Arginine succinyltransferase, EC 2.3.1.109
   L-Arginine + Succinyl-CoA -> CoA + H+ + N2-Succinyl-L-arginine  (cytosol)
   Genes: APECO1_RS09365
   Rhea 15185, 15187; KEGG R00832; MetaNetX MNXR96115

37. Succinylarginine dihydrolase, EC 3.5.3.23
   2 H2O + 2 H+ + N2-Succinyl-L-arginine -> CO2 + 2 Ammonium + N2-Succinyl-L-ornithine  (cytosol)
   Genes: APECO1_RS09355
   Rhea 19534, 19535; KEGG R04189; MetaNetX MNXR104239

38. Ornithine Decarboxylase, EC 4.1.1.17
   H+ + Ornithine -> CO2 + Putrescine  (cytosol)
   Genes: APECO1_RS16795
   Rhea 22964, 22967; KEGG R00670; MetaNetX MNXR102209

39. Aminopeptidase (pro-gly)
   H2O + L-Prolinylglycine -> Glycine + L-Proline  (cytosol)
   Genes: APECO1_RS24725 or APECO1_RS01350 or APECO1_RS14315 or APECO1_RS04775
   Rhea 28802, 28799; MetaNetX MNXR95829

40. Arginine decarboxylase, EC 4.1.1.19
   L-Arginine + H+ -> Agmatine + CO2  (periplasm)
   Genes: APECO1_RS16655
   Rhea 17641, 17642; KEGG R00566; MetaNetX MNXR95940

41. Carbamoyl-phosphate synthase (glutamine-hydrolysing), EC 6.3.5.5
   2 ATP + L-Glutamine + H2O + Bicarbonate -> 2 ADP + Carbamoyl phosphate + L-Glutamate + 2 H+ + Phosphate  (cytosol)
   Genes: APECO1_RS00175 and APECO1_RS00180
   Rhea 18635, 18633; KEGG R00575; MetaNetX MNXR96485

Genes: APECO1_RS15160, APECO1_RS08015, APECO1_1865, APECO1_RS22585, APECO1_RS16125, APECO1_RS09370, APECO1_RS19280, APECO1_RS22575, APECO1_RS22580, APECO1_RS16645, APECO1_RS24725, APECO1_RS01350, APECO1_RS14315, APECO1_RS04775, APECO1_RS00665, APECO1_RS23565, APECO1_RS16655, APECO1_RS22590, APECO1_RS18310, APECO1_RS09365, APECO1_RS00175, APECO1_RS00180, APECO1_RS01380, APECO1_RS22135, APECO1_RS01375, APECO1_RS00855, APECO1_RS17370, APECO1_RS24695, APECO1_RS16795, putA, APECO1_RS01965, APECO1_RS17875, APECO1_RS09355, APECO1_RS08510, APECO1_RS09350, APECO1_RS15155, APECO1_RS08370, APECO1_RS09360, APECO1_RS23155